Curated chemical-gene interactions, Comparative Toxicogenomics Database
Organism: Mus musculus

Interactions in context:
- the compound inhibits the reaction [Lipopolysaccharides results in increased expression of PTGS2 protein] (PMID 21191767)

Effects on cell and tissue processes:
- the compound inhibits the reaction [[Lipopolysaccharides results in increased cyclooxygenase pathway] which results in increased secretion of Dinoprostone], in RAW 264.7 Cells (PMID 21191767)
- the compound inhibits the reaction [[Lipopolysaccharides results in increased nitric oxide production involved in inflammatory response] which results in increased secretion of Nitric Oxide], in RAW 264.7 Cells (PMID 21191767)
- the compound inhibits the reaction [[Lipopolysaccharides results in increased positive regulation of nitric oxide biosynthetic process] which results in increased secretion of Nitric Oxide], in RAW 264.7 Cells (PMID 21191767)
- the compound inhibits the reaction [[Lipopolysaccharides results in increased prostaglandin production involved in inflammatory response] which results in increased secretion of Dinoprostone], in RAW 264.7 Cells (PMID 21191767)

Compound: balanophonin (MeSH C577911)
